PsrA regulon
Shewanella pealeana ATCC 700345, RegPrecise 3

Biological process: Fatty acid degradation
Effector: Oleate
Regulator family: TetR
Regulator locus tag: Spea_2339
Regulog: PsrA - Shewanellaceae
Regulator type: Transcription factor
Regulation mode: repressor
Size: 24 genes in 17 operons
Method: comparative genomics reconstruction; positions are relative to the first gene's start codon

Regulated operons:
Operon fadE2
  Sites: AATTAAACATTTGTTTGAAA at -154 (score 5.7); AAATTAACGAACGTTTAAAT at -121 (score 4.8)
  fadE2 (Spea_2393): oxidoreductase, acyl-CoA dehydrogenase family
Operon SO2935
  Sites: GATTAATCGTTTGTTTAAAA at -86 (score 4.5); TTTAAAACAGCTGTTTATCA at -73 (score 4.9)
  SO2935 (Spea_1649): oxidoreductase, short-chain dehydrogenase/reductase family
Operon etfD
  Site: ATTAAAACACCCGTTTATAG at -80 (score 5.1)
  etfD (Spea_4121): electron-transferring-flavoprotein dehydrogenase
Operon echH
  Site: AGTTAAACAGTTGTTTGAAT at -79 (score 5.8)
  echH (Spea_3567): enoyl-CoA hydratase/isomerase family protein
Operon fadE3
  Site: ATCCAAACGCACGTTTAAAT at -99 (score 5.6)
  fadE3 (Spea_1234): acyl-CoA dehydrogenase
Operon sdhC-sdhD-sdhA-sdhB
  Site: ATTTAAATAAGCGTTTAAAT at -351 (score 5.7)
  sdhC (Spea_1784): succinate dehydrogenase, cytochrome b556 subunit
  sdhD (Spea_1785): succinate dehydrogenase subunit D
  sdhA (Spea_1786): succinate dehydrogenase, flavoprotein subunit
  sdhB (Spea_1787): succinate dehydrogenase, iron-sulfur protein
Operon SO0881-SO0882
  Sites: ATTAAAACGTGTGTTTAATT at -145 (score 5.9); TTTTAAACTGGTCTTTTATT at -98 (score 4.7)
  SO0881 (Spea_3504): conserved hypothetical protein
  SO0882 (Spea_3503): oxidoreductase, GMC family
Operon fadD1
  Site: ATTTAAACGACCGTATGATT at -137 (score 5.5)
  fadD1 (Spea_2448): long-chain-fatty-acid--CoA ligase
Operon fadI-fadJ
  Site: AAACAAACAAGTGTTTAAAA at -148 (score 5.4)
  fadI (Spea_2599): fatty oxidation complex, beta subunit
  fadJ (Spea_2598): fatty oxidation complex, alpha subunit
Operon acdH
  Site: TTTGAAACAACTGTTTAAAT at -40 (score 5.7)
  acdH (Spea_2081): acyl-CoA dehydrogenase family protein
Operon fadD2
  Site: ATCTAAACGCTTGTTTGATT at -70 (score 5.6)
  fadD2 (Spea_3322): long-chain-fatty-acid--CoA ligase
Operon gltA
  Site: ATTTAAACGCTTATTTAAAT at -101 (score 5.7)
  gltA (Spea_1783): citrate synthase
Operon fadB-fadA
  Site: AACTAAACGGTCGTTTAAAT at -168 (score 5.6)
  fadB (Spea_0018): fatty oxidation complex, alpha subunit
  fadA (Spea_0017): fatty oxidation complex, beta subunit
Operon fadH
  Sites: ATTAAATCACTTGTTTAAAA at -31 (score 5.3); TTTAAAAAGGATGTTTGAAT at -18 (score 5.4)
  fadH (Spea_2252): NADP-dependent 2,4-dienoyl-CoA reductase
Operon psrA-fadE1
  Site: ATTTAAACGAGTGTTTTAAA at -39 (score 5.9)
  psrA (Spea_2339): fatty acid degradation transcriptional regulator, TetR family
  fadE1 (Spea_2338): oxidoreductase, acyl-CoA dehydrogenase family
Operon SO0080
  Site: AGTTAAACAGCCGTTTAAAT at -70 (score 5.9)
  SO0080 (Spea_4183): thioesterase superfamily protein
Operon aceB
  Site: ATTGAAACGTTCGTTTGAAT at -550 (score 5.7)
  aceB (Spea_1290): malate synthase A
